cytokine tnf
Organism: Homo sapiens
Source: ICELLNET, functional category of intercellular communication
Parent category: ligand

Members (16):
EDA, FASLG, GRN, LTA, LTB, PI16, TNF, TNFSF10, TNFSF11, TNFSF12, TNFSF13, TNFSF13B, TNFSF14, TNFSF15, TNFSF8, VWF